Pathway figure: Microbial Primer: Bacterial energy metabolism
Paper: Microbial Primer: Bacterial energy metabolism. Qonita Afinanisa, et al. Microbiology (Reading). 2026;172(4). PMC13095032, F2

Caption: Aspects of anaerobic energy metabolism in E. coli and Salmonella. (a) Mixed-acid fermentation in E. coli. End products are shown in orange, indicating which pathways consume reducing power (NADH) and/or generate ATP. Conversion of acetyl CoA and oxaloacetate to succinate via the citric acid cycle does not occur under these conditions, as indicated by greyed-out steps. Not all steps and intermediates are shown for clarity. (b) Anaerobic respiration in E. coli and Salmonella. Relevant dehydrogenases are shown on the left, and terminal reductases on the right, each with their substrates and products. DMS, dimethyl sulphide; TMA, trimethylamine; TMAO, trimethylamine N-oxide
